Organism: Homo sapiens
EC: 2.1.1.-, 2.1.1.367
Location: Nucleus; Chromosome
General function: Involved in zinc ion binding
Specific function: Histone methyltransferase that specifically mono- and dimethylates 'Lys-9' of histone H3 (H3K9me1 and H3K9me2, respectively) in euchromatin. H3K9me represents a specific tag for epigenetic transcriptional repression by recruiting HP1 proteins to methylated histones. Also weakly methylates 'Lys-27' of histone H3 (H3K27me). Also required for DNA methylation, the histone methyltransferase activity is not required for DNA methylation, suggesting that these 2 activities function independently. Probably targeted to histone H3 by different DNA-binding proteins like E2F6, MGA, MAX and/or DP1. During G0 phase, it probably contributes to silencing of MYC- and E2F-responsive genes, suggesting a role in G0/G1 transition in cell cycle. In addition to the histone methyltransferase activity, also methylates non-histone proteins: mediates dimethylation of 'Lys-373' of p53/TP53.
Domains: Ank (PF00023), SET (PF00856), Pre-SET (PF05033), Ank_2 (PF12796)

Reactions:
S-Adenosylmethionine + L-lysine-[histone] = S-Adenosylhomocysteine + N(6)-methyl-L-lysine-[histone] (experimental data)
Protein lysine + S-Adenosylmethionine = Protein N6-methyl-L-lysine + S-Adenosylhomocysteine (experimental data; R03875)
S-Adenosylmethionine + Protein N6-methyl-L-lysine = S-Adenosylhomocysteine + Protein N6,N6-dimethyl-L-lysine (experimental data; R04866)
S-Adenosylmethionine + Protein N6,N6-dimethyl-L-lysine = S-Adenosylhomocysteine + Protein N6,N6,N6-trimethyl-L-lysine (experimental data; R04867)

Associated metabolites:
S-Adenosylmethionine; L-Lysine; S-Adenosylhomocysteine

Pathways:
Lysine degradation (map00310)

Gene Ontology:
Biological process: peptidyl-lysine monomethylation; embryo development; peptidyl-lysine dimethylation; negative regulation of transcription, DNA-dependent; negative regulation of transcription from RNA polymerase II promoter; DNA methylation
Cellular component: nucleus; chromosome
Component: nucleus; intracellular membrane-bounded organelle; membrane-bounded organelle; organelle
Function: protein-lysine n-methyltransferase activity; cation binding; metal ion binding; binding; catalytic activity; ion binding; transition metal ion binding; zinc ion binding; transferase activity; transferase activity, transferring one-carbon groups; methyltransferase activity; protein methyltransferase activity; histone-lysine n-methyltransferase activity
Molecular function: histone methyltransferase activity (H3-K9 specific); histone methyltransferase activity (H3-K27 specific); zinc ion binding; metal ion binding
Process: chromatin modification; chromatin organization; chromosome organization; organelle organization; cellular component organization at cellular level; cellular process

References:
PMID 14702039, PMID 15489334, PMID 17525332, PMID 15164053, PMID 11347906, PMID 12168954, PMID 17974005, PMID 16959974, PMID 12004135, PMID 16702210, PMID 16826528

Protein: Histone-lysine N-methyltransferase EHMT1 (gene EHMT1, UniProt Q9H9B1, HMDBP00425, locus 9q34.3); also called Eu-HMTase1, Euchromatic histone-lysine N-methyltransferase 1, G9a-like protein 1, GLP1, H3-K9-HMTase 5, Histone H3-K9 methyltransferase 5, Lysine N-methyltransferase 1D, GLP